# Dihydroergocristine (BAN)
KEGG drug D07834

Properties:
- Formula: C35H41N5O5
- Exact mass: 611.3108
- Mol weight: 611.73

Efficacy:
- Vasodilator (peripheral)

Targets:
- ADRA1
- ADRA2

Pathways of the targets:
- Neuroactive ligand-receptor interaction (hsa04080)
- Vascular smooth muscle contraction (hsa04270)

Class:
- Neuropsychiatric agent
- DG01964  Ergot alkaloid
- DG01963  Vasodilator, ergot alkaloid

Classification:
- Anatomical Therapeutic Chemical (ATC) classification > C CARDIOVASCULAR SYSTEM > C04 PERIPHERAL VASODILATORS > C04A PERIPHERAL VASODILATORS > C04AE Ergot alkaloids > C04AE04 Dihydroergocristine
- Drug groups > Neuropsychiatric agent > DG01964  Ergot alkaloid > DG01963  Vasodilator, ergot alkaloid > DG00284  Dihydroergocristine
- Target-based classification of drugs > G Protein-coupled receptors > Rhodopsin family > Adrenaline > ADRA1
- Target-based classification of drugs > G Protein-coupled receptors > Rhodopsin family > Adrenaline > ADRA2

Comment:
- Ergot alkaloid derivative
- ATC code: C04AE04
- Chemical structure group: DG00284

Cross-references:
- CAS: 17479-19-5
- PubChem: 96024531
- ChEBI: 59912
- LigandBox: D07834
- J-GLOBAL: J984I
